probable transcriptional regulator (PA5342)

Organism: Pseudomonas aeruginosa PAO1
Location: Cytoplasmic
General function: regulation of transcription, DNA-templated
Specific function: sequence-specific DNA binding transcription factor activity, sequence-specific DNA binding, DNA binding

Gene Ontology
Function: sequence-specific DNA binding transcription factor activity; sequence-specific DNA binding; DNA binding
Process: regulation of transcription, DNA-templated